Ortholog: cyclin-dependent kinase
KEGG ortholog K04563
Symbol: CDC28, CDC2
EC: 2.7.11.22

[Pathways]
- MAPK signaling pathway - yeast (map04011)
- Cell cycle - yeast (map04111)
- Meiosis - yeast (map04113)

[Functional classification]
- KEGG Orthology (KO) > Brite Hierarchies > Protein families: genetic information processing > Messenger RNA biogenesis
- Enzymes > 2. Transferases > 2.7  Transferring phosphorus-containing groups > 2.7.11  Protein-serine/threonine kinases > 2.7.11.22  cyclin-dependent kinase
- Messenger RNA biogenesis > Eukaryotic type > mRNA processing factors > 5' end processing > Capping factors

[Genes in model organisms]
- Saccharomyces cerevisiae (budding yeast): CDC28
- Schizosaccharomyces pombe (fission yeast): cdc2

[Cross-references]
- COG: COG0515
- GO: 0004693

[References]
- Shimada M et al. Regulation of Cdc2p and Cdc13p is required for cell cycle arrest induced by defective RNA splicing in fission yeast. J Biol Chem 280:32640-8 (2005) doi:10.1074/jbc.M504746200
- Enserink JM et al. Cdc28/Cdk1 positively and negatively affects genome stability in S. cerevisiae. J Cell Biol 185:423-37 (2009) doi:10.1083/jcb.200811083
